Pentose and glucuronate interconversion in Caulobacter vibrioides (strain ATCC 19089 / CIP 103742 / CB 15) (Caulobacter crescentus)

Class: Carbohydrate metabolism

Member: D-mannonate dehydratase CC0532, gene CC_0532, UniProt Q9AAR4, EC 4.2.1.8
  D-mannonate = 2-dehydro-3-deoxy-D-gluconate + H2O [RHEA:20097] PMID:24697546
  Cofactors: Mg(2+)
  Function: Catalyzes the dehydration of D-mannonate. Has no detectable activity with a panel of 70 other acid sugars (in vitro).
Member: D-mannonate dehydratase CC2812, gene CC_2812, UniProt Q9A4L8, EC 4.2.1.8
  D-mannonate = 2-dehydro-3-deoxy-D-gluconate + H2O [RHEA:20097] PMID:24697546
  Cofactors: Mg(2+)
Member: Uronate isomerase, gene uxaC (CC_1490), UniProt Q9A874, EC 5.3.1.12
  D-glucuronate = D-fructuronate [RHEA:13049]
  aldehydo-D-galacturonate = keto-D-tagaturonate [RHEA:27702]
  Evidence for the pathway: by sequence model
